Drug: Ipilimumab (USAN/INN)
KEGG drug D04603
Also called: Ipilimumab (genetical recombination) (JAN); Yervoy (TN)

Properties
- Formula: C6472H9972N1732O2004S40
- Exact mass: 145300.0471
- Mol weight: 145389.50
- Type: Peptide Monoclonal antibody
- Sequence: (Heavy chain) QVQLVESGGG VVQPGRSLRL SCAASGFTFS SYTMHWVRQA PGKGLEWVTF ISYDGNNKYY ADSVKGRFTI SRDNSKNTLY LQMNSLRAED TAIYYCARTG WLGPFDYWGQ GTLVTVSSAS TKGPSVFPLA PSSKSTSGGT AALGCLVKDY FPEPVTVSWN SGALTSGVHT FPAVLQSSGL YSLSSVVTVP SSSLGTQTYI CNVNHKPSNT KVDKRVEPKS CDKTHTCPPC PAPELLGGPS VFLFPPKPKD TLMISRTPEV TCVVVDVSHE DPEVKFNWYV DGVEVHNAKT KPREEQYNST YRVVSVLTVL HQDWLNGKEY KCKVSNKALP APIEKTISKA KGQPREPQVY TLPPSRDELT KNQVSLTCLV KGFYPSDIAV EWESNGQPEN NYKTTPPVLD SDGSFFLYSK LTVDKSRWQQ GNVFSCSVMH EALHNHYTQK SLSLSPGK (Light chain) EIVLTQSPGT LSLSPGERAT LSCRASQSVG SSYLAWYQQK PGQAPRLLIY GAFSRATGIP DRFSGSGSGT DFTLTISRLE PEDFAVYYCQ QYGSSPWTFG QGTKVEIKRT VAAPSVFIFP PSDEQLKSGT ASVVCLLNNF YPREAKVQWK VDNALQSGNS QESVTEQDSK DSTYSLSSTL TLSKADYEKH KVYACEVTHQ GLSSPVTKSF NRGEC (Disulfide bridge: H22-H96, H145-H201, H221-L215, H227-H'227, H230-H'230, H262-H322, H368-H426, H'22-H'96, H'145-H'201, H'221-L'215, H'262-H'322, H'368-H'426, L23-L89, L135-L195, L'23-L'89, L'135-L'195)

Efficacy
- Antineoplastic, Immune checkpoint inhibitor, Anti-CTLA4 antibody

Diseases
- Melanoma
- Renal cell carcinoma
- Colorectal cancer (MSI-H or dMMR)
- Hepatocellular carcinoma

Targets
- CTLA4 (CD152)

Pathways of the targets
- T cell receptor signaling pathway (hsa04660)

Class
- Antineoplastic
- DG02938  Immune checkpoint inhibitor

Classification
- Anatomical Therapeutic Chemical (ATC) classification > L ANTINEOPLASTIC AND IMMUNOMODULATING AGENTS > L01 ANTINEOPLASTIC AGENTS > L01F MONOCLONAL ANTIBODIES AND ANTIBODY DRUG CONJUGATES > L01FX Other monoclonal antibodies and antibody drug conjugates > L01FX04 Ipilimumab
- USP drug classification > Antineoplastics > Monoclonal Antibody/Antibody-Drug Conjugate > Anti-CTLA4 Antibodies > Ipilimumab
- Therapeutic category of drugs in Japan > 4  Agents affecting cellular function > 42  Antineoplastics > 429  Miscellaneous > 4291  Other Antitumors
- Drug groups > Antineoplastic > DG02938  Immune checkpoint inhibitor
- Drug classes > Antineoplastic > DG02938  Immune checkpoint inhibitor
- Target-based classification of drugs > Cell surface molecules and ligands > Other cell surface molecules > Immune checkpoints > CTLA4 (CD152)
- New drug approvals in the USA [br08319.html] > New molecular entities and new therapeutic biological products
- New drug approvals in Europe [br08329.html] > European public assessment reports (EPAR) authorised medicine
- New drug approvals in Japan [br08318.html] > Drugs with new active ingredients
- New drug approvals in the USA, Europe and Japan [br08328.html] > Approval dates by FDA, EMA and PMDA
- Pharmacogenomic biomarkers [br08341.html] > Somatic variations in targeted cancer therapies

Comment
- Therapeutic category: 4291
- ATC code: L01FX04
- Product: D04603<JP/US>

Cross-references
- CAS: 477202-00-9
- PubChem: 47206447
